MNXR102886: PLA2 2 18 0 18 2

Reaction: (9Z,12Z)-octadecadienoate + Lysophosphatidylcholine (homo sapiens, C18:0) cytosol = Pchol hs 18 0 18 2 + H2O
Not balanced or not checked.
Compounds:
- (9Z,12Z)-octadecadienoate (MNXM1108069; chebi:30245), C18H31O2, charge -1, SMILES CCCCC/C=C\C/C=C\CCCCCCCC(=O)[O-]
- Lysophosphatidylcholine (homo sapiens, C18:0) cytosol (MNXM146585; biggM:lpchol_hs_18_0)
- Pchol hs 18 0 18 2 (MNXM147583; biggM:pchol_hs_18_0_18_2)
- H2O (WATER; mnx:WATER), H2O, charge 0, SMILES [H]O[H]

The same reaction in each source database:
- BiGG PLA2_2_18_0_18_2 (PLA2 2 18 0 18 2): H+ + Linoleic acid (all cis C18:2) n-6 + Lysophosphatidylcholine (homo sapiens, C18:0) cytosol = H2O H2O + Pchol hs 18 0 18 2[c]
